Esp3 (MGI:MGI:5439396)
GO-CAM causal activity model. Organism: Mus musculus.

Annotated activities:
- Esp3 has no recorded biological process [no data found: GO_REF:0000015]
- Esp3 has pheromone activity [sequence alignment: PMID 17935991]
- Esp3 has pheromone activity; occurs in vomeronasal sensory neuron [direct assay: PMID 17935991]
Other statements:
- Esp3 (located in extracellular region (adjacent to vomeronasal sensory neuron)) [direct assay: PMID 17935991]